Source: MetaCyc pathway diagram

Processes:
1. a reduced [NADPH-hemoprotein reductase] + melatonin + O2 => H2O + N-acetyl-serotonin + an oxidized [NADPH-hemoprotein reductase] + formaldehyde
   catalysed by: cytochrome P450 2C19
2. UDP-α-D-glucuronate + N-acetyl-serotonin => UDP + N-acetyl-serotonin glucuronide + H+
3. a reduced [NADPH-hemoprotein reductase] + melatonin + O2 => an oxidized [NADPH-hemoprotein reductase] + 6-hydroxymelatonin + H2O
   catalysed by: CYPIA2 [endoplasmic reticulum membrane]; CYPIB1
4. 6-hydroxymelatonin + PAPS => 6-sulfatoxymelatonin + 3',5'-ADP + H+
   catalysed by: ST1A2
5. PAPS + N-acetyl-serotonin => N-acetyl-serotonin sulfate + H+ + 3',5'-ADP
   catalysed by: ST1A2

This is the pathway melatonin degradation I

Identifier: PWY-6398
